# Lamivudine and tenofovir disoproxil
KEGG drug D11395
Also called: Cimduo (TN); Temixys (TN)

Properties
* Component: Lamivudine, (Tenofovir disoproxil fumarate | Tenofovir disoproxil phosphate | Tenofovir disoproxil maleate)

Efficacy
* Antiviral

Diseases
* HIV-1 infection

Targets
* HIV-1 reverse transcriptase

Pathways of the targets
* Viral genome structure (ko03230)
* Viral replication (ko03240)
* Viral life cycle - HIV-1 (ko03250)

Class
* Antiviral
* DG03107  Anti-HIV agent

Classification
* Anatomical Therapeutic Chemical (ATC) classification > J ANTIINFECTIVES FOR SYSTEMIC USE > J05 ANTIVIRALS FOR SYSTEMIC USE > J05A DIRECT ACTING ANTIVIRALS > J05AR Antivirals for treatment of HIV infections, combinations > J05AR12 Lamivudine and tenofovir disoproxil
* USP drug classification > Antivirals > Anti-HIV Combinations > Lamivudine/ Tenofovir Disoproxil Fumarate
* Drug groups > Antiviral > DG03107  Anti-HIV agent
* Drug classes > Antiviral > DG03107  Anti-HIV agent
* Antimicrobials > Antivirals > Genome replication inhibitor > HIV reverse transcriptase inhibitor

Comment
* ATC code: J05AR12
* Product: D11395<US>

Cross-references
* PubChem: 384585373
